Curated chemical-gene interactions, Comparative Toxicogenomics Database
Organism: Gallus gallus

The compound results in increased expression of mRNA:
- ACAA1, ACOX1, EHHADH, ME1 (PMID 18565798)

Compound: Fenofibrate (MeSH D011345)
